Regulog: AmtR - Corynebacteriaceae
Species: Corynebacteriaceae
Database: RegPrecise 3
Biological process: Nitrogen metabolism
Effector: GlnK-AMP, signal transduction protein
Regulator family: TetR
Regulator type: Transcription factor
Regulation mode: repressor
Genomes: Corynebacterium efficiens YS-314 (29 genes); Corynebacterium glutamicum ATCC 13032 (35 genes); Corynebacterium diphtheriae NCTC 13129 (6 genes); Corynebacterium aurimucosum ATCC 700975 (1 genes)
Most common sites: TTTTCCTATAGGTTGATCGAAAAT, ATTATCGAATGATTAATAGAAACC, GGTTTCTATTAATCATTCGATAAT, ATTTTCGATCAACCTATAGGAAAA, TTTACCTATTGAGCTATTGATAAA, TTAAACTATTGACCGATAGAAACA

Regulated gene orthologs, most conserved first:
- gdh (NADP-specific glutamate dehydrogenase (EC 1.4.1.4)): 4 of 4 genomes (CE1982, cg2280, DIP1547, cauri_1607)
- glnA (Glutamine synthetase type I (EC 6.3.1.2)): 3 of 4 genomes (CE2104, cg2429, DIP1644)
- gltB (Glutamate synthase [NADPH] large chain (EC 1.4.1.13)): 2 of 4 genomes (CE0158, cg0229)
- gltD (Glutamate synthase [NADPH] small chain (EC 1.4.1.13)): 2 of 4 genomes (CE0159, cg0230)
- hkm (Predicted sensor histidine kinase of two-component system): 2 of 4 genomes (CE0157, cg0228)
- gluA (Glutamate ABC transporter, ATP-binding protein): 2 of 4 genomes (CE1844, cg2136)
- gluB (Glutamate ABC transporter, substrate-binding protein): 2 of 4 genomes (CE1845, cg2137)
- gluC (Glutamate ABC transporter, permease protein 1): 2 of 4 genomes (CE1846, cg2138)
- gluD (Glutamate ABC transporter, permease protein 2): 2 of 4 genomes (CE1847, cg2139)
- amtA (Ammonium transporter): 2 of 4 genomes (CE1701, cg1785)
- ocd (Ornithine cyclodeaminase (EC 4.3.1.12)): 2 of 4 genomes (CE1700, cg1784)
- soxA (Sarcosine oxidase): 2 of 4 genomes (CE1699, cg1783)
- crnT (Creatinine transporter): 2 of 4 genomes (CE2850, cg0103)
- ureA (Urease, gamma subunit (EC 3.5.1.5)): 2 of 4 genomes (CE0993, cg0113)
- ureB (Urease beta subunit (EC 3.5.1.5)): 2 of 4 genomes (CE0994, cg0114)
- ureC (Urease alpha subunit (EC 3.5.1.5)): 2 of 4 genomes (CE0995, cg0115)
- ureE (Urease accessory protein UreE): 2 of 4 genomes (CE0996, cg0116)
- ureF (Urease accessory protein UreF): 2 of 4 genomes (CE0997, cg0117)
- ureG (Urease accessory protein UreG): 2 of 4 genomes (CE0998, cg0118)
- ureD (Urease accessory protein UreD): 2 of 4 genomes (CE0999, cg0119)
- amtB (Ammonium transporter): 2 of 4 genomes (CE1968, cg2261)
- urtA (Urea ABC transporter, substrate-binding protein): 2 of 4 genomes (CE1000, cg1061)
- urtB (Urea ABC transporter, permease protein 1): 2 of 4 genomes (CE1001, cg1062)
- urtC (Urea ABC transporter, permease protein 2): 2 of 4 genomes (CE1003, cg1064)
- cg2181 (Predicted ABC transporter, substrate-binding protein): 2 of 4 genomes (cg2181, DIP0956)
- cg2182 (Predicted ABC transporter, permease protein 1): 2 of 4 genomes (cg2182, DIP0957)
- cg2183 (Predicted ABC transporter, permease protein 2): 2 of 4 genomes (cg2183, DIP0958)
- cg2184 (Predicted ABC transporter, ATP-binding protein): 2 of 4 genomes (cg2184, DIP0959)
- uctT (Urea carboxylase-related transporter, Amino acid permease family): 1 of 4 genomes (CE0711)
- ucaB (Allophanate hydrolase (EC 3.5.1.54)): 1 of 4 genomes (CE0710)
- amt1 (Urea carboxylase-related aminomethyltransferase (EC 2.1.2.10)): 1 of 4 genomes (CE0715)
- amt2 (Urea carboxylase-related aminomethyltransferase (EC 2.1.2.10)): 1 of 4 genomes (CE0714)
- ucaA (Urea carboxylase (EC 6.3.4.6)): 1 of 4 genomes (CE0713)
- codA (Cytosine deaminase (EC 3.5.4.1)): 1 of 4 genomes (cg0104)
- glnK (Nitrogen regulatory protein PII): 1 of 4 genomes (cg2260)
- glnD ([Protein-PII] Uridylyltransferase): 1 of 4 genomes (cg2258)
- cg1296 (Predicted non-ribosomal peptide synthetase): 1 of 4 genomes (cg1296)
- cg1295 (Predicted hydrolase/acyltransferase): 1 of 4 genomes (cg1295)
- urtD (Urea ABC transporter, ATP-binding protein 1): 1 of 4 genomes (cg1065)
- urtE (Urea ABC transporter, ATP-binding protein 2): 1 of 4 genomes (cg1066)
